Organism: Homo sapiens
Source: MitoCarta3.0 (Rath et al. 2021, PMID:33174596)

Members (6):
- PRKACA (protein kinase cAMP-activated catalytic subunit alpha): (inner membrane)
- AKAP1 (A-kinase anchoring protein 1): (outer membrane)
- PDE2A (phosphodiesterase 2A): (inner membrane)
- AKAP10 (A-kinase anchoring protein 10): (outer membrane)
- SPHKAP (SPHK1 interactor, AKAP domain containing): (inner membrane)
- ADCY10 (adenylate cyclase 10): (membrane)

Mitochondrial pathway: cAMP-PKA signaling
Parent terms: is a Signaling
